Organism: Drosophila melanogaster
Source: UbiBrowser, known E3 ligase substrates

Substrates (1):
- dx (deltex): PMID 30213861

E3 family: HECT
E3 ubiquitin ligase: Su(dx) (Suppressor of deltex)
